MNXR133684: aryl sulfotransferase

Reaction: adenosine 3',5'-bisphosphate (MNXM1103458) + p-Aminophenyl sulfate (MNXM168761) = 3'-phosphoadenylyl sulfate (MNXM1104555) + 4-aminophenol (MNXM1712)
Not balanced or not checked.
Compounds:
- adenosine 3',5'-bisphosphate (MNXM1103458; chebi:58343), C10H11N5O10P2, charge -4, SMILES NC1=NC=NC2=C1N=CN2[C@@H]1O[C@H](COP(=O)([O-])[O-])[C@@H](OP(=O)([O-])[O-])[C@H]1O
- p-Aminophenyl sulfate (MNXM168761; sabiorkM:23202), C12H12N2O4S, charge 0, SMILES NC1=CC=C(OS(=O)(=O)OC2=CC=C(N)C=C2)C=C1
- 3'-phosphoadenylyl sulfate (MNXM1104555; chebi:58339), C10H11N5O13P2S, charge -4, SMILES NC1=NC=NC2=C1N=CN2[C@@H]1O[C@H](COP(=O)([O-])OS(=O)(=O)[O-])[C@@H](OP(=O)([O-])[O-])[C@H]1O
- 4-aminophenol (MNXM1712; chebi:17602), C6H7NO, charge 0, SMILES NC1=CC=C(O)C=C1
EC numbers: 2.8.2.1 (aryl sulfotransferase); 2.8.2.3 (amine sulfotransferase)

The same reaction in each source database:
- SABIO-RK 8102: 3'-Phosphoadenylyl sulfate + 4-Hydroxyaniline = Adenosine 3',5'-bisphosphate + p-Aminophenyl sulfate
